Regulated operon: hxlR
Organism: Bacillus subtilis 168
Source: DBTBS 4.1

Genes
Genes Synonyms Direction Genome position Function COG ID
hxlR yckH + 376032..376394 COG1733K

Operon evidence: Northern blotting (0.3 kb transcript)
Reference: BSORF

Promoters

No Data

Terminator

Terminator sequence Absolute position Position from stop codon Free energy [kcal/mol] Downstream of
TGTAAGACGCTCTTCGCAAGGGTGTCTTTTTTTGCCTTTTT
     >>>>>>>>>   <<<<<<<<<
376395..376415
1..21
-12.0
hxlR
